Interaction of doxofylline with the A2AR pathway
Potential of doxofylline in the treatment of chronic obstructive airway diseases (Review). Serghei Covantsev, et al. Biomed Rep. 2025 Nov;23(5). PMC12517124, F3

Interaction of doxofylline with the A2AR pathway. Modulation of this signaling may contribute to bronchodilation and attenuation of airway inflammation in bronchial asthma and chronic obstructive pulmonary disease. A2A R, adenosine A2A receptor; AC, adenylate cyclase; PKA, protein kinase A; CREB, cAMP response element-binding protein; aPKC, atypical protein kinase C
